miRNA-mRNA Correlation-Network Modules in Human Prostate Cancer and the Differences between Primary and Metastatic Tumor Subtypes
miRNA-mRNA Correlation-Network Modules in Human Prostate Cancer and the Differences between Primary and Metastatic Tumor Subtypes. Wensheng Zhang, et al. PLoS One. 2012;7(6):e40130. PMC3387006, F8

. The genes which have negative connections with the miRNAs in the modular network are shaded with red. Gene CDKN1A (albeit not in the module gene list) is also shaded with red because of the significant negative correlations (p<0.001) with hsa-miR-93, -106b and -200c at the expression level. Genes E2F5, MYC (CMYC) and CDK4, demonstrating an apparent pattern of positive transcriptional correlations with the modular miRNAs (), are shaded with yellow.

Possible Homo sapiens genes, matched automatically to the figure's text: TGFBR2, TGFBR1, SMAD2, SMAD4, SMAD3, E2F5, CDKN2B, CDKN1A, CDK1, CDK4
